Thiamine diphosphate biosynthesis in Streptomyces griseus subsp. griseus (strain JCM 4626 / CBS 651.72 / NBRC 13350 / KCC S-0626 / ISP 5235)

Class: Cofactor biosynthesis

Member: Phosphomethylpyrimidine synthase, gene thiC (SGR_3653), UniProt B1VPA3, EC 4.1.99.17
  5-amino-1-(5-phospho-beta-D-ribosyl)imidazole + S-adenosyl-L-methionine = 4-amino-2-methyl-5-(phosphooxymethyl)pyrimidine + CO + 5'-deoxyadenosine + formate + L-methionine + 3 H(+) [RHEA:24840]
  Cofactors: [4Fe-4S] cluster
  Function: Catalyzes the synthesis of the hydroxymethylpyrimidine phosphate (HMP-P) moiety of thiamine from aminoimidazole ribotide (AIR) in a radical S-adenosyl-L-methionine (SAM)-dependent reaction.
  Evidence for the pathway: by sequence model
Member: Thiazole synthase, gene thiG (SGR_5392), UniProt B1VZU6, EC 2.8.1.10
  [ThiS sulfur-carrier protein]-C-terminal-Gly-aminoethanethioate + 2-iminoacetate + 1-deoxy-D-xylulose 5-phosphate = [ThiS sulfur-carrier protein]-C-terminal Gly-Gly + 2-[(2R,5Z)-2-carboxy-4-methylthiazol-5(2H)-ylidene]ethyl phosphate + 2 H2O + H(+) [RHEA:26297]
  Location: Cytoplasm
  Function: Catalyzes the rearrangement of 1-deoxy-D-xylulose 5-phosphate (DXP) to produce the thiazole phosphate moiety of thiamine. Sulfur is provided by the thiocarboxylate moiety of the carrier protein ThiS. In vitro, sulfur can be provided by H(2)S.
  Evidence for the pathway: by sequence model
